A biosynthetic gene cluster
Organism: Streptomyces sp. (NCBI taxon 1931)
Biosynthetic class: other
Locus: LC431526.1
Annotation: completeness unknown, quality questionable.

Genes, in cluster order
- BBG91906.1 (212 aa, - strand): hypothetical protein
- BBG91907.1 (272 aa, - strand): PAPS 3'-phosphatase. predicted role: biosynthetic, additional
- BBG91908.1 (492 aa, - strand): sulfotransferase
- BBG91909.1 (343 aa, + strand): type III polyketide synthase. predicted role: biosynthetic; domains Chal_sti_synt_N, Chal_sti_synt_C
- anb1 (BBG91910.1; 319 aa, + strand): dehydrogenase
- anb2 (BBG91911.1; 384 aa, + strand): flavin-dependent monooxygenase. predicted role: biosynthetic, additional
- anb3 (BBG91912.1; 205 aa, + strand): hypothetical protein
- anb4 (BBG91913.1; 304 aa, + strand): ABC transporter ATP-binding subunit. predicted role: transport
- anb5 (BBG91914.1; 256 aa, + strand): ABC transporter permease subunit. predicted role: transport
- anb6 (BBG91915.1; 262 aa, + strand): type I PKS. predicted role: biosynthetic, additional; domain order PP-binding
- anb7 (BBG91916.1; 261 aa, + strand): type I PKS. predicted role: biosynthetic, additional; domain order PKS_KR
- anb8 (BBG91917.1; 1378 aa, + strand): type I PKS. predicted role: biosynthetic; domain order PKS_KS(Hybrid-KS) - PKS_KS(Hybrid-KS) - PKS_AT
- anb9 (BBG91918.1; 830 aa, + strand): type I PKS. domain order PKS_KR - PKS_DH
- anb10 (BBG91919.1; 515 aa, + strand): hypothetical protein
- anb11 (BBG91920.1; 739 aa, + strand): aminoglycoside phosphotransferase. predicted role: biosynthetic, additional; domains APH
- anb12 (BBG91921.1; 282 aa, + strand): hypothetical protein
- anb13 (BBG91922.1; 222 aa, + strand): deacetylase. predicted role: biosynthetic, additional; domains PIG-L
- anb14 (BBG91923.1; 307 aa, + strand): methyltransferase
- anb15 (BBG91924.1; 507 aa, + strand): glycosyltransferase
- anb16 (BBG91925.1; 181 aa, + strand): FMN reductase
- BBG91926.1 (128 aa, + strand): glyoxalase
- BBG91927.1 (281 aa, - strand): hypothetical protein

References: PMID 30570639, doi:10.1002/anie.202200818, doi:10.1038/ja.2008.71

This cluster makes A-94964 (MIBiG BGC0001927).

Compounds
- A-94964: class Monosaccharide, Nucleoside; SMILES CCC(C)CCCCCCCC(C)C=C(C)C=CC(=O)NCC(=O)NC1C(OP(=O)(O)OC(C(C[C@H]2O[C@H]([C@H](O)[C@@H]2O)n2ccc(=O)[nH]c2=O)OC2OC(CO)C(O)C(O)C2O)C(=O)O)OC(CO)C(O)C1O; bioactivity: antibacterial at 50.0 µg/mL, inhibitor at 1.1 µg/mL, antibacterial at 100.0 µg/mL; structure evidence: NMR [doi:10.1002/anie.202200818]; database ids pubchem:275017958